EC 3.6.3.42: beta-glucan-transporting ATPase (BRENDA)
Reaction: ATP + H2O + beta-glucan/in = ADP + phosphate + beta-glucan/out
Class: Hydrolases > Acting on acid anhydrides > Acting on acid anhydrides to catalyse transmembrane movement of substances
Synonyms: ABC bacterial beta(1-2) glucan transporter homologue